BPIFA1 (palate, lung and nasal epithelium associated)
Signalling relations curated in SPIKE. Organism: Homo sapiens.

Interacts with: UBQLN4 (IP) [PMID 16713569]